Kinetic measurements of one enzymatic reaction
Pseudomonas putida: (S)-mandelate dehydrogenase (EC 1.1.99.31), mdlB (P20932). Source: Role of glycine 81 in (S)-mandelate dehydrogenase from Pseudomonas putida in substrate specificity and oxidase activity (PMID 15311930).
  - forward direction; recombinant; pH 7.5, 20 °C; kcat 0.52 ± 0.01 s^-1, Km(Phenyllactate) 0.002 ± 0.0001 M
  - forward direction

Reaction: Riboflavin-5-phosphate + Phenyllactate <-> Phenylpyruvate + Reduced FMN (SABIO-RK)